Organism: Mus musculus
Source: CORUM
Cell line: MEF cells
Purification: coimmunoprecipitation
Reference: PMID 16037064

Subunits (2):
- Ccm2 (cerebral cavernous malformation 2): Cerebral cavernous malformations protein 2 homolog
- Krit1 (KRIT1, ankyrin repeat containing): Krev interaction trapped protein 1

Complex: Ccm2-Krit1 complex
Synonyms: CCM1-CCM2 complex
Functions: angiogenesis; regulation of cell migration involved in sprouting angiogenesis; regulation of blood vessel endothelial cell proliferation involved in sprouting angiogenesis
Disease: OMIM:116860 Cerebral cavernous malformations 1OMIM:603284 Cerebral cavernous malformations 2
